Enzyme: Transferred to 7.2.2.7
EC 3.6.3.30
Class: Hydrolases > Acting on acid anhydrides > Acting on acid anhydrides to catalyse transmembrane movement of substances

## Comment
- Transferred entry: Fe3+-transporting ATPase. Now EC 7.2.2.7, Fe3+-transporting ATPase

## History
- EC 3.6.3.30 created 2000, deleted 2018
